Subunit: CYP2B6
Organism: Homo sapiens

Complexes listed under this subunit:
- CYP2B6 x6 [PDB; PDB:3ua5, PDB:3qu8, PDB:4rrt, PDB:5uap, PDB:5uda, PDB:5wbg, PDB:4rql]